Candidate Homo sapiens genes, from OCR of the figure and alias matching: NOS3, ENO4, AGER, MOK, MAPK1, MAPK3, MAPK11, MAPK12, MAPK13, MAPK14, MAPK8, MAPK9, MAPK10, EPHB2, GABPA, NFE2L2, HMOX1, THAS, NFKB1

Caption: Possible pathways of action of sulfasalazine in high glucose. The possible pathways of action of sulfasalazine on endothelial dysfunction induced by high glucose. AGE, advanced glycation endproduct; RAGE, the receptor for advanced glycation endproduct; ROS, reactive oxygen speices; MAPK, the mitogen-activating protein kinase; eNOS, endothelial nitric oxide synthase; NO, nitric oxide; ERK, extracellular signal-regulated kinase; JNK, Janus kinase family; Nrf2, nuclear factor erythroid 2-related factor 2; Nf-kB, nuclear factor “kappa-light-chain-enhancer” of activated B-cells; HO-1, Heme oxygenase; U0126, ERK inhibitor; SP600125, JNK inhibitor (Prepared on 11.06.2018 using the website http://www.genome.jp/kegg/pathway.html).
Paper: Effect of sulfasalazine on endothelium-dependent vascular response by the activation of Nrf2 signalling pathway. Muhammed Ikbal Sonmez, et al. Front Pharmacol. 2022;13:979300. PMC9639785, F9
Pathway figure: Effect of sulfasalazine on endothelium-dependent vascular response by the activation of Nrf2 signalling pathway
